Pathway: zymosterol biosynthesis
Organism: Bos taurus (Bovine)

Class: Steroid biosynthesis

Sub-pathway: zymosterol from lanosterol
Step 1 of 6: Lanosterol 14-alpha demethylase, gene CYP51A1, UniProt Q4PJW3, EC 1.14.14.154
  a 14alpha-methyl steroid + 3 reduced [NADPH--hemoprotein reductase] + 3 O2 => a Delta(14) steroid + formate + 3 oxidized [NADPH--hemoprotein reductase] + 4 H2O + 4 H(+) [RHEA:54028]
  lanosterol + 3 reduced [NADPH--hemoprotein reductase] + 3 O2 => 4,4-dimethyl-5alpha-cholesta-8,14,24-trien-3beta-ol + formate + 3 oxidized [NADPH--hemoprotein reductase] + 4 H2O + 4 H(+) [RHEA:25286]
  24,25-dihydrolanosterol + 3 reduced [NADPH--hemoprotein reductase] + 3 O2 => 4,4-dimethyl-8,14-cholestadien-3beta-ol + formate + 3 oxidized [NADPH--hemoprotein reductase] + 4 H2O + 4 H(+) [RHEA:45960]
  a 14alpha-methyl steroid + reduced [NADPH--hemoprotein reductase] + O2 => a 14alpha-hydroxymethyl steroid + oxidized [NADPH--hemoprotein reductase] + H2O + H(+) [RHEA:68060]
  a 14alpha-hydroxymethyl steroid + reduced [NADPH--hemoprotein reductase] + O2 => a 14alpha-formyl steroid + oxidized [NADPH--hemoprotein reductase] + 2 H2O + H(+) [RHEA:68064]
  a 14alpha-formyl steroid + reduced [NADPH--hemoprotein reductase] + O2 => a Delta(14) steroid + formate + oxidized [NADPH--hemoprotein reductase] + H2O + 2 H(+) [RHEA:68068]
  lanosterol + reduced [NADPH--hemoprotein reductase] + O2 => 32-hydroxylanosterol + oxidized [NADPH--hemoprotein reductase] + H2O + H(+) [RHEA:75103]
  32-hydroxylanosterol + reduced [NADPH--hemoprotein reductase] + O2 => 32-oxolanosterol + oxidized [NADPH--hemoprotein reductase] + 2 H2O + H(+) [RHEA:75107]
  32-oxolanosterol + reduced [NADPH--hemoprotein reductase] + O2 => 4,4-dimethyl-5alpha-cholesta-8,14,24-trien-3beta-ol + formate + oxidized [NADPH--hemoprotein reductase] + H2O + 2 H(+) [RHEA:75111]
  24,25-dihydrolanosterol + reduced [NADPH--hemoprotein reductase] + O2 => 32-hydroxy-24,25-dihydrolanosterol + oxidized [NADPH--hemoprotein reductase] + H2O + H(+) [RHEA:75079]
  32-hydroxy-24,25-dihydrolanosterol + reduced [NADPH--hemoprotein reductase] + O2 => 32-oxo-24,25-dihydrolanosterol + oxidized [NADPH--hemoprotein reductase] + 2 H2O + H(+) [RHEA:75087]
  32-oxo-24,25-dihydrolanosterol + reduced [NADPH--hemoprotein reductase] + O2 => 4,4-dimethyl-8,14-cholestadien-3beta-ol + formate + oxidized [NADPH--hemoprotein reductase] + H2O + 2 H(+) [RHEA:75083]
  Cofactors: heme
  Regulation: Inhibited by azalanstat. Inhibited by azole antifungal agents ketoconazole, itraconazole and fluconazole.
  Location: Endoplasmic reticulum membrane; Single-pass membrane protein. Microsome membrane; Single-pass membrane protein
  Function: Sterol 14alpha-demethylase that plays a critical role in the cholesterol biosynthesis pathway, being cholesterol the major sterol component in mammalian membranes as well as a precursor for bile acid and steroid hormone synthesis. Cytochrome P450 monooxygenase that catalyzes the three-step oxidative removal of the 14alpha-methyl group (C-32) of sterols such as lanosterol (lanosta-8,24-dien-3beta-ol) and 24,25-dihydrolanosterol (DHL) in the form of formate, and converts the sterols to 4,4-dimethyl-5alpha-cholesta-8,14,24-trien-3beta-ol and 4,4-dimethyl-8,14-cholestadien-3beta-ol, respectively, which are intermediates of cholesterol biosynthesis. Can also demethylate substrates not intrinsic to mammals, such as eburicol (24-methylene-24,25-dihydrolanosterol), but at a lower rate than DHL.
  Evidence for the pathway: by similarity
Step 4 of 6: Sterol-4-alpha-carboxylate 3-dehydrogenase, decarboxylating, gene NSDHL, UniProt Q3ZBE9, EC 1.1.1.170
  a 3beta-hydroxysteroid-4alpha-carboxylate + NADP(+) = a 3-oxosteroid + CO2 + NADPH [RHEA:34771]
  a 3beta-hydroxysteroid-4alpha-carboxylate + NAD(+) = a 3-oxosteroid + CO2 + NADH [RHEA:34775]
  4alpha-carboxyzymosterol + NADP(+) => zymosterone + CO2 + NADPH [RHEA:33455]
  4alpha-carboxy-4beta-methyl-5alpha-cholest-8-en-3beta-ol + NADP(+) => 4alpha-methyl-5alpha-cholest-8-en-3-one + CO2 + NADPH [RHEA:46828]
  4alpha-carboxy-5alpha-cholest-8-ene-3beta-ol + NADP(+) => 5alpha-cholest-8-en-3-one + CO2 + NADPH [RHEA:46848]
  4beta-methylzymosterol-4alpha-carboxylate + NADP(+) => 3-dehydro-4-methylzymosterol + CO2 + NADPH [RHEA:33447]
  4beta-methylzymosterol-4alpha-carboxylate + NAD(+) => 3-dehydro-4-methylzymosterol + CO2 + NADH [RHEA:47160]
  4alpha-carboxy-5alpha-cholest-8-ene-3beta-ol + NAD(+) => 5alpha-cholest-8-en-3-one + CO2 + NADH [RHEA:47172]
  4alpha-carboxy-4beta-methyl-5alpha-cholest-8-en-3beta-ol + NAD(+) => 4alpha-methyl-5alpha-cholest-8-en-3-one + CO2 + NADH [RHEA:47168]
  4alpha-carboxyzymosterol + NAD(+) => zymosterone + CO2 + NADH [RHEA:47164]
  Location: Endoplasmic reticulum membrane; Single-pass membrane protein. Lipid droplet
  Function: Catalyzes the NAD(P)(+)-dependent oxidative decarboxylation of the C4 methyl groups of 4-alpha-carboxysterols in post-squalene cholesterol biosynthesis. Also plays a role in the regulation of the endocytic trafficking of EGFR.
